Organism: Rickettsia massiliae (strain Mtu5)

Sub-pathway: L-seryl-tRNA(Sec) from L-serine and tRNA(Sec)
Step 1 of 1: Serine--tRNA ligase, gene serS (RMA_1233), UniProt A8F2S3, EC 6.1.1.11
  tRNA(Ser) + L-serine + ATP = L-seryl-tRNA(Ser) + AMP + diphosphate + H(+) [RHEA:12292]
  tRNA(Sec) + L-serine + ATP = L-seryl-tRNA(Sec) + AMP + diphosphate + H(+) [RHEA:42580]
  Location: Cytoplasm
  Function: Catalyzes the attachment of serine to tRNA(Ser). Is also able to aminoacylate tRNA(Sec) with serine, to form the misacylated tRNA L-seryl-tRNA(Sec), which will be further converted into selenocysteinyl-tRNA(Sec).
  Evidence for the pathway: by sequence model

Pathway: selenocysteinyl-tRNA(Sec) biosynthesis (aminoacyl-trna biosynthesis) in Rickettsia massiliae (strain Mtu5).
